MNXR186224: separase

Reaction: 2 Peptides-holder = a RAD21 cohesin subunit + H2O
Not balanced or not checked.
Compounds:
- Peptides-holder (MNXM1091371; seedM:cpd36163), C2H3NO2*2, charge 0, SMILES [*][NH2+][C@@H]([*])C(=O)[O-]
- a RAD21 cohesin subunit (MNXM21458; metacycM:RAD21-Cohesin-Subunits)
- H2O (WATER; mnx:WATER), H2O, charge 0, SMILES [H]O[H]
EC numbers: 3.4.22.49 (separase)

The same reaction in each source database:
- ModelSEED rxn45300: H2O + RAD21-Cohesin-Subunits = 2 Peptides-holder
